(S)-Malate Degradation (MetaCyc pathway class)

ModelSEED biochemistry holds 2 reactions in this class.

Broader classes: Carboxylate Degradation; Degradation/Utilization/Assimilation

Pathways whose reactions all fall in this class (2):
- L-malate degradation I (1 reactions)
- L-malate degradation II (1 reactions)